Pathway figure: ProQ-dependent changes in Salmonella-infected HeLa cells
Paper: The Major RNA-Binding Protein ProQ Impacts Virulence Gene Expression in Salmonella enterica Serovar Typhimurium. Alexander J. Westermann, et al. mBio. 2019 Jan-Feb;10(1):e02504-18. PMC6315103, FIG 1
Possible Homo sapiens genes, matched automatically to the figure's text: MAPT, PRKACA, ATR, MPI, RRAS, TUBA1A, PROA

Caption: ProQ-dependent changes in Salmonella-infected HeLa cells. (a) Gene set enrichment analysis (GSEA) heat map showing human pathways that were significantly altered (FDR < 0.1; normalized enrichment score [NES] > 2 or < −2) between the infections of HeLa cells by wild-type (WT) or proQ deletion (ΔproQ) Salmonella strains. Some of the most drastically affected pathways are labeled. The results stem from two biological replicate experiments. (b) Schematic overview of the classical MAPK signaling pathway with comparative Dual RNA-seq data (ΔproQ- versus wild-type-infected HeLa cells; 8 and 16 h postinfection [p.i.]) plotted on top. The scheme was drawn manually using the human KEGG Pathview representation as the template. The yellow-shaded regions highlight branches of the pathway that were most severely affected (on the transcript level) by the absence of ProQ. Many of the downstream regulatory events are mediated by phosphorylation (+p), and thus, differences are not expected to be directly reflected in transcriptome data. Individual branches of the pathway converge at the activation of cFOS (black arrow). log-2 f.c., log2 fold change; PM, plasma membrane. (c) Western blot analysis confirms alterations in cFOS levels in differentially infected host cells. HeLa cells were infected (MOI of 50) with either wild-type Salmonella (WT), or the deletion (ΔproQ) or overexpression (proQ++) strain of ProQ—the two latter strains have highly similar invasion efficiencies and replication kinetics in this system (see and in the supplemental material) and are therefore directly comparable. Cells were harvested after 16 h p.i., sorted into invaded (GFP-positive) cells and uninfected (GFP-negative) bystanders or left unsorted (bulk), and total protein samples were separated on a 10% SDS-PAGE gel, transferred to a PVDF membrane, and probed with cFOS-specific antibodies. Tubulin (TUBA1A) serves as a human loading control, and detection of bacterial GFP confirms the purity of the sorted fractions.
